Organism: Arabidopsis thaliana

Subunits:
Arginase 2, mitochondrial (ARGAH2, UniProt Q9ZPF5), EC 3.5.3.1. Catalyzes the hydrolysis of L-arginine to urea and L-ornithine. The latter can be utilized in the urea cycle or as a precursor for the synthesis of both polyamines and proline (By similarity).
Arginase 1, mitochondrial (ARGAH1, UniProt P46637), EC 3.5.3.1. Catalyzes the hydrolysis of L-arginine to urea and L-ornithine. The latter can be utilized in the urea cycle or as a precursor for the synthesis of both polyamines and proline (By similarity).

Reactions catalysed:
L-Arginine + Water => Ornithine + Urea

Enzyme or complex: Arginase, mitochondrial